FAM168B (Homo sapiens): relations recorded in Comparative Toxicogenomics Database

FAM168B is affected by Arsenic [PMID 27838757]; caffeine [PMID 35688186]; cisplatin [PMID 27392435]; coumarin [PMID 35688186]; doxorubicin [PMID 29803840]; methylmercury chloride [PMID 28001369]; paracetamol [PMID 29067470]; thimerosal [PMID 27188386]; valproic acid [PMID 23179753].